S1a-S2a:*-C1c:C1b-C1b
KEGG reaction class RC00840 (atom-type changes at the reaction centre, the different atoms and the matched atoms)

Substrate-product pairs:
Glutathione / Leukotriene C4
Glutathione / S-(2,2-Dichloro-1-hydroxy)ethyl glutathione
[Protein]-L-cysteine / Protein S-(1-hydroxy-2-oxopropyl)-L-cysteine

Reactions:
Leukotriene A4 + Glutathione <=> Leukotriene C4 (R03059)
2,2-Dichloroacetaldehyde + Glutathione <=> S-(2,2-Dichloro-1-hydroxy)ethyl glutathione (R07091)
Protein S-(1-hydroxy-2-oxopropyl)-L-cysteine + H2O <=> [Protein]-L-cysteine + Lactate (R11564)

Orthologs:
glutathione S-transferase [EC:2.5.1.18] (K00799)
leukotriene-C4 synthase [EC:4.4.1.20] (K00807)
prostaglandin-H2 D-isomerase / glutathione transferase [EC:5.3.99.2 2.5.1.18] (K04097)
glutathione S-transferase kappa 1 [EC:2.5.1.18] (K13299)
glutathione S-transferase P [EC:2.5.1.18] (K23790)
